MNXR143853: flavonol-3-O-glucosyltransferase

Reaction: UDP + H(+) + 3-O-beta-D-glucosyl-esculetin = UDP-alpha-D-glucose + esculetin
Mass and charge balanced.
Compounds:
- UDP (MNXM1102128; chebi:58223), C9H11N2O12P2, charge -3, SMILES O=C1C=CN([C@@H]2O[C@H](COP(=O)([O-])OP(=O)([O-])[O-])[C@@H](O)[C@H]2O)C(=O)N1
- H(+) (MNXM1; mnx:PROTON), H, charge 1, SMILES [H+]
- 3-O-beta-D-glucosyl-esculetin (MNXM97662; metacycM:CPD-14455), C15H16O9, charge 0, SMILES O=C1OC2=C(C=CC(O)=C2)C=C1O[C@@H]1O[C@H](CO)[C@@H](O)[C@H](O)[C@H]1O
- UDP-alpha-D-glucose (MNXM1364019; chebi:58885), C15H22N2O17P2, charge -2, SMILES O=C1C=CN([C@@H]2O[C@H](COP(=O)([O-])OP(=O)([O-])O[C@H]3O[C@H](CO)[C@@H](O)[C@H](O)[C@H]3O)[C@@H](O)[C@H]2O)C(=O)N1
- esculetin (MNXM8593; chebi:490095), C9H6O4, charge 0, SMILES O=C1C=CC2=CC(O)=C(O)C=C2O1
EC numbers: 2.4.1

The same reaction in each source database:
- MetaCyc RXN-13472 (flavonol-3-O-glucosyltransferase): UDP-alpha-D-glucose + esculetin => 3-O-beta-D-glucosyl-esculetin + UDP + H+
- ModelSEED rxn44656 (flavonol-3-O-glucosyltransferase): UDP-glucose + Esculetin = UDP + 3-O-beta-D-glucosyl-esculetin
